MNXR206934: reaction in the MetaNetX namespace

Reaction: D-galactosyl-N-acylsphingosine (MNXM1560611) + sulfate (MNXM58) = Galactosylceramidesulfate (MNXM1563843) + H2O (WATER)
Not balanced or not checked.

The same reaction in each source database:
- VMH STDSH: Water + Galactosylceramidesulfate => 2 h + D-galactosyl-N-acylsphingosine + sulfate
